Organism: Homo sapiens

Complexes listed under this subunit:
1. [this subunit] x2 [PDB; PDB:3ktv]

Subunit: SRP19